Cdk2 Is Required for p53-Independent G2/M Checkpoint Control
Cdk2 Is Required for p53-Independent G2/M Checkpoint Control. Jon H. Chung, et al. PLoS Genet. 2010 Feb;6(2):e1000863. PMC2829054, F7

Cdk2 directly phosphorylates at least two proteins, ATRIP and Cdc6, that directly regulate the G2-M transition via the ATR-Chk1-Cdc25A pathway. The activity of Cdk1 is independently inhibited upon activation of the p53-p21 pathway, which is defective in many cancer cells. See text for additional details.

Automatic matches of the figure's words to Homo sapiens gene names (unchecked): CDC6, ATR, ATRIP, CDC25A, CDK2, CDK1
Automatic matches of the figure's words to Mus musculus gene names (unchecked): Cdc6, Atr, Atrip, Cdc25a, Cdk2, Cdk1
